# Etv1 (ets variant 1)

Organism: Mus musculus
Source: TRRUST v2
Content: regulatory links found by sentence-based text mining and checked by hand

Activated targets (3):
- Fgf10 (fibroblast growth factor 10): PMID 25109552
- Nab2 (Ngfi-A binding protein 2): PMID 18096076
- Pomc (pro-opiomelanocortin-alpha): PMID 21622576

Repressed targets (1):
- Ebf1 (early B cell factor 1): PMID 16766714

Targets, direction not stated (1):
- Th (tyrosine hydroxylase): PMID 20357122
